Organism: Homo sapiens

Receptors in cell-cell communication lists:
NR0B1 (Nuclear receptor subfamily 0 group B member 1): listed by MetaLinksDB; metabolite binding; score 315

Ligand: Vorinostat